Curated chemical-gene interactions, Comparative Toxicogenomics Database
Organism: Homo sapiens

The compound binds to protein:
- HM13 (PMID 17932033)

Compound: 1, 3-di-(N-carboxybenzoyl-leucyl-leucyl)amino acetone (MeSH C415363)
